Oxygen toxicity: cellular mechanisms in normobaric hyperoxia
Oxygen toxicity: cellular mechanisms in normobaric hyperoxia. Ricardo Alva, et al. Cell Biol Toxicol. 2022 Sep 16 :1-33. PMC9483325, F1

Signaling pathways affected in hyperoxia. Excessive ROS modulate intracellular signaling, including via nuclear factor erythroid 2-related factor 2 (Nrf2), nuclear factor kappa-light-chain-enhancer of activated B cells (NF-κB), and mitogen-activated protein kinase (MAPK) pathways. In parallel, oxidative damage to DNA activates p53, which induces the transcription of target genes. In turn, damage-associated molecular patterns (DAMPs) upregulated by these pathways are released into the extracellular space, where they can bind receptors such as the toll-like receptor 4 (TLR4) and further activate the NF-κB pathway. Signaling events orchestrated by these and other pathways determine the outcome of hyperoxia-mediated oxidative stress and may include cell survival, senescence, death, and inflammation. Created with BioRender.com

Automatic matches of the figure's words to Homo sapiens gene names (unchecked): TLR4, NFKB1, GABPA, NFE2L2, MAPK1, MAPK3, MAPK11, MAPK12, MAPK13, MAPK14, MAPK8, MAPK9, MAPK10, FOS, FOSB, JUN, JUNB, JUND, TP53, TP63, TP73
